Schematic illustration of flux balance analysis with constraints of grouping of functionally and physically related reactions based on genomic context and flux-converging pattern analyses
Prediction of metabolic fluxes by incorporating genomic context and flux-converging pattern analyses. Jong Myoung Park, et al. Proc Natl Acad Sci U S A. 2010 Aug 17;107(33):14931-14936. PMC2930451, Fig. 1

Schematic illustration of flux balance analysis with constraints of grouping of functionally and physically related reactions based on genomic context and flux-converging pattern analyses. (A) By considering protein–protein associations based on genomic context analyses consisting of conserved neighborhood, gene fusion and co-occurrence, significantly related reactions were organized in a group. The binary variable, y, is 0 or 1. vj is the flux of reaction j and v1 and v2 belong to the same group. vj,min and vj,max are lower and upper bounds for the flux of reaction j. (B) The flux ranges of the grouped reactions based on genomic context analyses were further constrained by flux-converging pattern analyses based on the carbon number of metabolites that participate in each reaction (Ca) and the number of passing through flux-converging metabolites from a carbon source (Jb), for instance glucose in this study. A metabolite could be split into different metabolites or created by combining two metabolites. Each circle with different colors defines reaction groups that have a similar scale of flux values, determined by stoichiometric carbon balances for metabolites and fluxes through metabolic pathway. The flux-converging metabolite is defined as a metabolite that sums fluxes originated from a reaction that produces two or more metabolites into parallel pathways. δ denotes a constant defining the flux level of reactions in a reaction group. v1n, v2n are normalized flux of reaction 1, 2 by dividing each reaction by a carbon source uptake rate, such as glucose. (C) To restrict the flux solution space of the Escherichia coli genome-scale model, the simultaneous on/off constraints (Con/off) by genomic context analyses and flux scale constraints (Cscale) by flux-converging pattern analyses were applied to the E. coli central metabolism. (D) Grouping of reactions using genomic context analysis and clustering of the grouped reactions using flux-converging pattern analysis in the form of CxJy. Cx indicates the carbon number of metabolites that participate in each reaction and Jy indicates the type of fluxes through flux-converging metabolites from a carbon source. The red metabolites are flux-converging metabolites. The flux-converging metabolites correspond to metabolites where two split reactions combine, indicated by bold, transparent, and red arrows, such as glyceraldehyde-3-phosphate, which converges fluxes split by fructose-bisphosphate aldolase. The flux-converging metabolites categorize Jy into four types, denoted as JA, JB, JC, and JD, where each subscript indicates the number of flux-converging metabolites passed zero to three times, respectively, for the given flux from a carbon source. The subscript E, which specifically indicates that the flux has once converged into pyruvate, is placed next to subscripts of J, including A, B, C, or D. Each rectangle with different colors defines reaction groups that are likely on or off simultaneously, determined by genomic context analysis. The CxJy’s assigned by using a different pathway from a glucose for each reaction are partitioned by a slash.

Automatic matches of the figure's words to Homo sapiens gene names (unchecked): WDTC1, MAP4K3, PTCRA, SDHD, FBXO3
